Hsp90 and Associated Co-Chaperones of the Malaria Parasite
Hsp90 and Associated Co-Chaperones of the Malaria Parasite. Tanima Dutta, et al. Biomolecules. 2022 Aug;12(8):1018. PMC9332011, F1

Regulation of the Hsp90 chaperone cycle by co-chaperones. Progression of client proteins through the Hsp90-mediated chaperone folding pathway is regulated by co-chaperones, which act at defined stages in the cycle. Co-chaperones may regulate Hsp90 association with clients, ATPase activity, conformational changes, and post-translational modifications. When inactive, Hsp90 is constitutively dimerized at the C-terminus but not the N-terminus. Entry of client proteins is facilitated by co-chaperones including the Hsp70/Hsp90 organizing protein Hop, which regulates transfer of clients from Hsp70 by binding simultaneously to Hsp70 and Hsp90, to form the intermediate complexes. Hop is conserved in Plasmodium falciparum (PfHop, PF3D7_1434300). Kinase clients require the kinase-specific co-chaperone Cdc37; however, a Cdc37-encoding gene has not been identified in the P. falciparum genome. On ATP binding, Hsp90 undergoes N-terminal dimerization, and the client protein associates with the middle domain of Hsp90. Bindings of other co-chaperones, including peptidyl-prolyl cis–trans isomerases (PPIase) and protein phosphatase 5 (PP5), associate to form the asymmetric Hsp90 complexes. The P. falciparum genome encodes a PP5 isoform (PfPP5, PF3D7_1355500) and multiple PPIase isoforms (PfFKBP35, PF3D7_1247400; PfCns1, PF3D7_1108900; and PfCyp40, PF3D7_1111800). These co-chaperones regulate the post-translational modification and maturation of Hsp90 complexes. Early co-chaperones subsequently dissociate from the complex to be replaced by p23, which stabilizes the late closed Hsp90 complex and the client within the complex, and inhibits ATPase activity. Two homologs of p23 are encoded in the P. falciparum genome (Pfp23A, PF3D7_1453700; and Pf23B, PF3D7_0927000). ATP hydrolysis is stimulated by binding of Aha1, resulting in release of the client protein and a return of Hsp90 to the inactive conformation. The P. falciparum genome encodes a single Aha1 isoform (PfAha1, PF3D7_0306200). Image created with BioRender.com.

Possible Homo sapiens genes, matched automatically to the figure's text: CDC37, AR, GRPR
